A KEGG ortholog group

[Functional classification]
* KEGG Orthology (KO) > Brite Hierarchies > Protein families: metabolism > Lipopolysaccharide biosynthesis proteins
* Lipopolysaccharide biosynthesis proteins > O-antigen repeat unit

This ortholog is rhamnosyltransferase.
KEGG ortholog K12996
Symbol: rgpA
EC: 2.4.1.-

[Cross-references]
* COG: COG0438
* CAZy: GT4

[References]
* Yamashita Y et al. Genes involved in cell wall localization and side chain formation of rhamnose-glucose polysaccharide in Streptococcus mutans. J Bacteriol 180:5803-7 (1998) PMID:9791140
